RPL10P9 (Homo sapiens): relations recorded in Comparative Toxicogenomics Database

RPL10P9 is affected by butan-1-ol [PMID 29432896]; chloropicrin [PMID 26352163]; ethanol [PMID 29432896]; isobutanol [PMID 29432896]; methylparaben [PMID 31745603].